MNXR169054: reaction in the MetaNetX namespace

Reaction: hexadecanoate + an aliphatic alcohol = hexadecanoate ester + H2O
Not balanced or not checked.
Compounds:
- hexadecanoate (MNXM108; chebi:7896), C16H31O2, charge -1, SMILES CCCCCCCCCCCCCCCC(=O)[O-]
- an aliphatic alcohol (MNXM94387; chebi:2571), H4O*, charge 0, SMILES [H]O[*]([H])([H])[H]
- hexadecanoate ester (MNXM67513; chebi:25835), C16H31O2*, charge 0, SMILES [*]OC(=O)CCCCCCCCCCCCCCC
- H2O (WATER; mnx:WATER), H2O, charge 0, SMILES [H]O[H]

The same reaction in each source database:
- Rhea 47392: hexadecanoate ester + H2O = an aliphatic alcohol + hexadecanoate + H(+)
